S-benzyl-L-cysteine degradation

Organisms with evidence: not recorded in this copy
Source: MetaCyc
The source copy stores no step order; order and directions below are inferred from shared metabolites.

Reaction steps:
1. N-acetyl-L-cysteine + H2O => L-cysteine + acetate (EC 3.5.1.-; RXN-22642)
   enzyme: N-acetyl-L-cysteine deacetylase, gene not recorded
2. reaction without a stored equation (RXN-23603)
3. reaction without a stored equation (RXN-23602)
4. reaction without a stored equation (RXN-23601)
5. reaction without a stored equation (RXN-23600)

Identifier: PWY-8418
Pathway class: Sulfur Compound Metabolism
Expected taxonomic range: Bacteria
